sox9a (ZFIN:ZDB-GENE-001103-1)
GO-CAM causal activity model. Organism: Danio rerio.

Annotated activities:
- sox9a has chromatin binding [PMID 25568117]
- sox9a acts causally upstream of or within otic vesicle formation [PMID 15689370]
- sox9a acts causally upstream of or within otic placode formation [PMID 12668634]
- sox9a acts causally upstream of or within cartilage morphogenesis [PMID 9007254]
- sox9a acts causally upstream of or within cartilage development [PMID 18950725]
- sox9a acts causally upstream of or within pectoral fin development [PMID 9007245]
- sox9a acts causally upstream of or within astrocyte differentiation [PMID 20023158]
- sox9a acts causally upstream of or within inner ear development [PMID 25568117]
- sox9a acts causally upstream of or within embryonic pectoral fin morphogenesis [PMID 15689370]
- sox9a acts causally upstream of or within oligodendrocyte differentiation [PMID 20023158]
- sox9a has protein binding; input ewsr1a [PMID 25617839]
Other statements:
- sox9a (located in cytoplasm) [PMID 12397114]